# UDP-N-acetylglucosamine 2-epimerase (hydrolysing)
KEGG ortholog K08068
Symbol: siaA, neuC1
EC: 3.2.1.183

Reactions catalysed:
UDP-N-acetyl-alpha-D-glucosamine + H2O <=> N-Acetyl-D-mannosamine + UDP (R00414)

Pathways:
O-Antigen nucleotide sugar biosynthesis (map00541)
Metabolic pathways (map01100)
Biosynthesis of nucleotide sugars (map01250)

Modules:
CMP-Neu5Ac biosynthesis, bacteria, UDP-GlcNAc => CMP-Neu5Ac (M00922)
